Relations of Homo sapiens MORF4L2-AS1 in Comparative Toxicogenomics Database, through Pathway Commons
Pathway Commons computed the links between genes from records about chemicals. Many just mean that two genes share a chemical or a treatment in the cited papers.

MORF4L2-AS1 has its expression controlled by NOG [PMID 27188386].
MORF4L2-AS1 is affected by dorsomorphin [PMID 27188386]; methylisothiazolinone [PMID 31629900]; nickel atom [PMID 25583101]; silicon dioxide [PMID 34973136]; valproic acid [PMID 24383497, 26272509, 27188386].